Organism: Escherichia coli
Category: Protein

Summary
The periplasmic binding protein inner membrane protein operon is a polycystronic operon consisting of araF, araG, and araH. This operon's transcription is controlled either by a CRP-cAMP DNA-binding transcriptional dual regulator binding to a a site 42 bp upstream of the transcription start site, or by a bound AraC which binds either to 70, 91, 145 or 166 bp upstream of the transcription start site

Reactions and transport
1. AraC-Arabinose DNA-binding transcriptional activator (araC) => AraC-Arabinose DNA-binding transcriptional activator (araC) (the change is not specified)
2. RNA polymerase sigma 70 (rpoC, rpoB, rpoA, rpoD) => RNA polymerase sigma 70 (rpoC, rpoB, rpoA, rpoD) (the change is not specified)
3. RNA polymerase sigma 70 (rpoC, rpoB, rpoA, rpoD) => Promoter + RNA polymerase sigma 70 (rpoC, rpoB, rpoA, rpoD)

Proteins
DNA-directed RNA polymerase subunit beta (rpoB, P0A8V2); DNA-directed RNA polymerase subunit beta' (rpoC, P0A8T7); AraC-Arabinose DNA-binding transcriptional activator (araC, P0A9E0); RNA polymerase, sigma 70 (sigma D) factor (rpoD, P00579); DNA-directed RNA polymerase subunit alpha (rpoA, P0A7Z4)

Pathway: Operon: Periplasmic Binding Protein Inner Membrane Protein Controlled by araC IV (SMP0002201, PW002269)